Organism: Methanosarcina acetivorans (strain ATCC 35395 / DSM 2834 / JCM 12185 / C2A)

Member: S-inosyl-L-homocysteine hydrolase, gene ahcY2 (MA_1275), UniProt Q8TRA5, EC 3.13.1.9
  S-inosyl-L-homocysteine + H2O => L-homocysteine + inosine [RHEA:59828]
  Cofactors: NAD(+)
  Location: Cytoplasm
  Function: Catalyzes the hydrolysis of S-inosyl-L-homocysteine (SIH) to L-homocysteine (Hcy) and inosine. Likely functions in a S-adenosyl-L-methionine (SAM) recycling pathway from S-adenosyl-L-homocysteine (SAH) produced from SAM-dependent methylation reactions. Can also catalyze the reverse reaction in vitro, i.e. the synthesis of SIH from Hcy and inosine.
  Evidence for the pathway: by sequence model
Member: 5'-deoxyadenosine deaminase, gene dadD (MA_1276), UniProt Q8TRA4, EC 3.5.4.41, 3.5.4.31, 3.5.4.4, 3.5.4.28
  5'-deoxyadenosine + H2O + H(+) => 5'-deoxyinosine + NH4(+) [RHEA:42892]
  S-adenosyl-L-homocysteine + H2O + H(+) => S-inosyl-L-homocysteine + NH4(+) [RHEA:20716]
  S-methyl-5'-thioadenosine + H2O + H(+) => S-methyl-5'-thioinosine + NH4(+) [RHEA:25025]
  adenosine + H2O + H(+) => inosine + NH4(+) [RHEA:24408]
  Cofactors: Zn(2+)
  Evidence for the pathway: by sequence model

Sub-pathway: S-adenosyl-L-methionine from L-methionine
Step 1 of 1: S-adenosylmethionine synthase, gene mat (MA_0216), UniProt Q8TU57, EC 2.5.1.6
  L-methionine + ATP + H2O = S-adenosyl-L-methionine + phosphate + diphosphate [RHEA:21080]
  Cofactors: Mg(2+)
  Function: Catalyzes the formation of S-adenosylmethionine from methionine and ATP.
  Evidence for the pathway: by sequence model

Pathway: S-adenosyl-L-methionine biosynthesis (amino-acid biosynthesis) in Methanosarcina acetivorans (strain ATCC 35395 / DSM 2834 / JCM 12185 / C2A).
